SynGO synapse annotation of Actg1
Organism: Mus musculus
Type: Gene Ontology causal activity model
Rationale: Whole cell patch recordings of P7-P10 calyxes at 22-24 oC were given a 20 ms depolarization from -80 mV to +10 mV. The initial rate of decay of the capacitance change was significantly slower (~33% of control) in the Actin, Gamma KO suggesting a slower rate of endocytosis following vesicle fusion (Fig 2. A-C). Similar results were observed when the stimulus was changed to a 20 action potential equivalent stimulus (Fig. 2 D-F), performed at 34-37 oC (Fig. 2 G) and in older mice (P13-P14) (Fig. 2 H). Hippocampal neurons were cultured from the Actg LoxP/LoxP mice transfected with Synaptophysin-pHluorin2X (SypH) with or without a Cre containing plasmid (Fig. 6 A and D). SypH can be used to study vesicle recycling as it is non-fluorescent in relatively low pH environment of vesicles but is fluorescent in the higher pH extracellular environment. Upon stimulation the decay of fluorescence was significantly slower than the control (Fig. 6 E-G). This fluorescence was quenchable by a low pH solution applied externally indicating it was not a deficit in vesicle reacidification, but instead suggesting that the vesicles had not been endocytosed (Fig. 6H). This effect was rescued by transfecting Actg in the KO cultures (Fig 7 A,B). Taken together this data suggests that Actin, Gamma is important for endocytosis. .. Experimental description: Krox20 Cre/+;Actg LoxP/LoxP mice were created, which knocked out Actin, Gamma in the Calyx of Held. 200 uM parasaggital brain stem slices were cut for capacitance recordings. Actg LoxP/LoxP were used as controls. Mouse hippocampal cultures were prepared using Actg LoxP/LoxP mice. Mice were transfected with a Cre-mCherry plasmid to create knockout. 8/6/2017 The species of the over-expression construct (Fig.7) is not relevant for species selection since serving as control for specificity of loss of native mouse protein.
Gene products: Actg1

Annotated activities:
1. activity of Actg1 [cell-based assay, genetically encoded fluorescent electrophysiology assay, knockout, patch-clamp recording: PMID 27840001]
   part of: regulation of synaptic vesicle endocytosis (occurs in hippocampal formation) [PMID 27840001]

2. activity of Actg1 [cell-based assay, genetically encoded fluorescent electrophysiology assay, knockout, patch-clamp recording: PMID 27840001]
   part of: regulation of synaptic vesicle endocytosis (occurs in calyx of Held) [PMID 27840001]

3. activity of Actg1 [cell-based assay, genetically encoded fluorescent electrophysiology assay, knockout, patch-clamp recording: PMID 27840001]
   part of: regulation of synaptic vesicle endocytosis (occurs in Schaffer collateral - CA1 synapse) [PMID 27840001]